A biochemical reaction

## Equation
(24R,24(1)R)-Fucosterol epoxide <=> Desmosterol + Acetaldehyde

## Compounds
* Acetaldehyde (C00084, C2H4O)
* Desmosterol (C01802, C27H44O)
* (24R,24(1)R)-Fucosterol epoxide (C03910, C29H48O2)

## Substrate-product pairs
* Acetaldehyde / (24R,24(1)R)-Fucosterol epoxide (RC01566)
* Desmosterol / (24R,24(1)R)-Fucosterol epoxide (RC01594)

The reaction described above: (24R,24(1)R)-fucosterol-epoxide acetaldehyde-lyase (desmosterol-forming)
KEGG reaction R03723

## Enzymes
* fucosterol-epoxide lyase (EC 4.1.2.33)

## Cross-references
* RHEA: 10887
